sotatercept
Type: antibody, approved drug

Targets:
- BMP-6 (fusion protein, binding; human; PMID 37026714)
- myostatin (fusion protein, binding; human; PMID 37026714)